Curated chemical-gene interactions, Comparative Toxicogenomics Database
Organism: Homo sapiens

Interactions in context:
- Estradiol affects the reaction [the compound affects the activity of ESR1 protein] (PMID 16965913)
- Estradiol affects the reaction [the compound affects the activity of ESR2 protein] (PMID 16965913)

Compound: tetrahydrodaidzein (MeSH C433164)
